Pathway: pentose phosphate pathway
Organism: Gloeothece citriformis (strain PCC 7424) (Cyanothece sp. (strain PCC 7424))

Class: Carbohydrate degradation

Sub-pathway: D-ribose 5-phosphate from D-ribulose 5-phosphate (non-oxidative stage)
Step 1 of 1: Ribose-5-phosphate isomerase A, gene rpiA (PCC7424_1014), UniProt B7KIR2, EC 5.3.1.6
  aldehydo-D-ribose 5-phosphate = D-ribulose 5-phosphate [RHEA:14657]
  Evidence for the pathway: by sequence model
